Reaction: H2O + 2,4-Dinitrothiophenyl-beta-D-galactopyranoside <-> beta-D-Galactose + 2,4-Dinitrothiophenol (SABIO-RK)
MetaNetX Reaction: MNXR129727